Reaction: Phosphatidylglycerol (MNXM1107660) + a 1,2-diacyl-3-O-(beta-D-Glc-(1->6)-beta-D-Glc)-sn-glycerol (MNXM732841) = 1,2-Diacyl-sn-glycerol (MNXM738570) + Glycerophosphoglycoglycerolipid (MNXM741529)
Mass and charge balanced.
Compounds:
- Phosphatidylglycerol (MNXM1107660; keggC:C00344), C8H13O10P*2, charge 0, SMILES [*]C(=O)OC[C@H](COP(=O)(O)OC[C@@H](O)CO)OC([*])=O
- a 1,2-diacyl-3-O-(beta-D-Glc-(1->6)-beta-D-Glc)-sn-glycerol (MNXM732841; chebi:76264), C17H26O15*2, charge 0, SMILES [*]C(=O)OC[C@H](CO[C@@H]1O[C@H](CO[C@@H]2O[C@H](CO)[C@@H](O)[C@H](O)[C@H]2O)[C@@H](O)[C@H](O)[C@H]1O)OC([*])=O
- 1,2-Diacyl-sn-glycerol (MNXM738570; keggC:C00641), C5H6O5*2, charge 0, SMILES [*]C(=O)OCC(CO)OC([*])=O
- Glycerophosphoglycoglycerolipid (MNXM741529; keggC:C06041), C20H33O20P*2, charge 0, SMILES [*]C(=O)OC[C@H](CO[C@@H]1O[C@H](CO[C@@H]2O[C@H](COP(=O)(O)OC[C@@H](O)CO)[C@@H](O)[C@H](O)[C@H]2O)[C@@H](O)[C@H](O)[C@H]1O)OC([*])=O

The same reaction in each source database:
- KEGG: Phosphatidylglycerol + Diglucosyldiacylglycerol <=> 1,2-Diacyl-sn-glycerol + Glycerophosphoglycoglycerolipid

Names: phosphatidylglycerol:membrane-derived-oligosaccharide-D-glucose glycerophosphotransferase; phosphatidylglycerol--membrane-oligosaccharide glycerophosphotransferase
EC numbers: 2.7.8.20 (phosphatidylglycerol--membrane-oligosaccharide glycerophosphotransferase)
Source identifiers: KEGG R05081
MetaNetX MNXR149110
